YCR090C (SGD:S000000686)
Organism: Saccharomyces cerevisiae S288C
Type: Gene Ontology causal activity model

Annotated activities:
- YCR090C has no recorded molecular function [GO_REF:0000015]
- YCR090C has no recorded biological process [GO_REF:0000015]
Other statements:
- YCR090C (located in cytoplasm) [PMID 14562095]
- YCR090C (located in nucleus) [PMID 14562095]